MNXR149935: reaction in the MetaNetX namespace

Reaction: 3-Dehydro-6-deoxoteasterone = 6-Deoxotyphasterol
Not balanced or not checked.
Compounds:
- 3-Dehydro-6-deoxoteasterone (MNXM732214; keggC:C15800), C28H48O3, charge 0, SMILES CC(C)[C@H](C)[C@@H](O)[C@H](O)[C@@H](C)[C@H]1CCC2[C@@H]3CC[C@H]4CC(=O)CC[C@]4(C)[C@H]3CC[C@@]21C
- 6-Deoxotyphasterol (MNXM732429; keggC:C15801), C28H50O3, charge 0, SMILES CC(C)[C@H](C)[C@@H](O)[C@H](O)[C@@H](C)[C@H]1CCC2[C@@H]3CC[C@H]4C[C@H](O)CC[C@]4(C)[C@H]3CC[C@@]21C

The same reaction in each source database:
- KEGG R07473: 3-Dehydro-6-deoxoteasterone <=> 6-Deoxotyphasterol
